Possible Homo sapiens genes, matched automatically to the figure's text: ATG14, MTOR, ATG13, ATG7, ATG12, ATG5

Caption: Pathways that control levels of macroautophagy. Macroautophagy is regulated by 3 major pathways. The first is an inhibitory pathway in which nutrient or insulin stimulation of the mTOR signaling pathway blocks autophagosome formation (red line). Two other pathways are stimulatory. In one, phosphorylation of Bcl-2 dissociates it from beclin-1, which allows beclin-1 to form a complex with the PI3K Vps34 that produces phosphatidylinositol 3-phosphate, which is required for induction of autophagy. The other pathway involves a series of conjugation steps that generate LC3-II and the Atg5–Atg12–Atg16 protein complex, which are both necessary for autophagosome formation. IR, insulin receptor; PEA, phosphatidylethanolamine.
Paper: Functions of Autophagy in Hepatic and Pancreatic Physiology and Disease. Mark J. Czaja. Gastroenterology. ;140(7):1895-1908. PMC3690365, F2
Pathway figure: Pathways that control levels of macroautophagy
